Reaction: beta-amyrin + 2 H(+) + 2 O2 + 2 NADPH = 11-oxo-beta-amyrin + 2 NADP(+) + 3 H2O
Mass and charge balanced.
Compounds:
- beta-amyrin (MNXM1077; chebi:10352), C30H50O, charge 0, SMILES CC1(C)CC[C@]2(C)CC[C@]3(C)C(=CC[C@@H]4[C@@]5(C)CC[C@H](O)C(C)(C)[C@@H]5CC[C@]43C)[C@@H]2C1
- H(+) (MNXM1; mnx:PROTON), H, charge 1, SMILES [H+]
- O2 (MNXM735438; chebi:15379), O2, charge 0, SMILES O=O
- NADPH (MNXM738702; chebi:57783), C21H26N7O17P3, charge -4, SMILES NC(=O)C1=CN([C@@H]2O[C@H](COP(=O)([O-])OP(=O)([O-])OC[C@H]3O[C@@H](N4C=NC5=C4N=CN=C5N)[C@H](OP(=O)([O-])[O-])[C@@H]3O)[C@@H](O)[C@H]2O)C=CC1
- 11-oxo-beta-amyrin (MNXM1371460; chebi:63184), C30H48O2, charge 0, SMILES CC1(C)CC[C@]2(C)CC[C@]3(C)C(=CC(=O)[C@@H]4[C@@]5(C)CC[C@H](O)C(C)(C)[C@@H]5CC[C@]43C)[C@@H]2C1
- NADP(+) (MNXM5; chebi:58349), C21H25N7O17P3, charge -3, SMILES NC(=O)C1=CC=C[N+]([C@@H]2O[C@H](COP(=O)([O-])OP(=O)([O-])OC[C@H]3O[C@@H](N4C=NC5=C4N=CN=C5N)[C@H](OP(=O)([O-])[O-])[C@@H]3O)[C@@H](O)[C@H]2O)=C1
- H2O (WATER; mnx:WATER), H2O, charge 0, SMILES [H]O[H]

The same reaction in each source database:
- ModelSEED: 2 NADPH + 2 O2 + 2 H+ + beta-Amyrin = 3 H2O + 2 NADP + 11-Oxo-beta-amyrin

Names: beta-amyrin,NADPH:oxygen oxidoreductase; CYP88D6; R09817; beta-amyrin 11-oxidase; beta-amyrin,NADPH:oxygen oxidoreductase (hydroxylating)
EC numbers: 1.14.13.134 (Transferred entry: 1.14.14.152)
Source identifiers: ModelSEED rxn16658
MetaNetX MNXR173844
